Kinetic measurements of one enzymatic reaction
Agaricus bisporus: monophenol monooxygenase (EC 1.14.18.1). Source: Study of tyrosine and dopa enantiomers as tyrosinase substrates initiating l- and d-melanogenesis pathways (PMID 32776353).
  forward direction; cofactor Cu2+; rate law Michaelis-Menten; pH 7, 25 °C; concentration(L-Tyrosine) 0 to 0.001 M, concentration(O2) 0.00026 M, kcat 8.71 ± 0.89 s^-1, Km(L-Tyrosine) 0.00031 ± 5e-05 M

Reaction: L-Tyrosine + O2 <-> H2O + L-Dopaquinone (SABIO-RK)